4-hydroxybenzophenone
Homo sapiens, Comparative Toxicogenomics Database, MeSH C024292

4-hydroxybenzophenone binds to protein:
- ESR1 (PMID 11354909)

4-hydroxybenzophenone results in decreased activity of protein:
- HSD17B6 (PMID 39532263)

Interactions in context:
- [4-hydroxybenzophenone results in decreased activity of HSD17B6 protein] which results in decreased activity of AR protein (PMID 39532263)
- 4-hydroxybenzophenone binds to and results in increased activity of ESR1 protein (PMID 12765246, 16079615)
- 4-hydroxybenzophenone inhibits the reaction [Estradiol binds to ESR1 protein] (PMID 11354909)
- 4-hydroxybenzophenone binds to and results in increased activity of ESR2 protein (PMID 16079615)
- FLG gene mutant form affects the susceptibility to 4-hydroxybenzophenone (PMID 30245359)
- [FLG gene mutant form affects the susceptibility to 4-hydroxybenzophenone] which results in decreased secretion of FSHB protein (PMID 30245359)
- [FLG gene mutant form affects the susceptibility to 4-hydroxybenzophenone] which results in increased secretion of Estradiol (PMID 30245359)

Effects on cell and tissue processes:
- [FLG gene mutant form affects the susceptibility to 4-hydroxybenzophenone] which results in decreased follicle-stimulating hormone secretion, in Serum (PMID 30245359)
- 4-hydroxybenzophenone results in increased negative regulation of flagellated sperm motility, in Semen (PMID 30245359)
- [FLG gene mutant form affects the susceptibility to 4-hydroxybenzophenone] which results in increased positive regulation of estradiol secretion, in Serum (PMID 30245359)
- 4-hydroxybenzophenone affects regulation of blood pressure, in Cardiovascular System (PMID 30503318)
- 4-hydroxybenzophenone results in decreased spermatogenesis, in Semen (PMID 30245359)
